EC 3.1.1.58: N-acetylgalactosaminoglycan deacetylase (BRENDA) (part 1 of 2)

Protein in Escherichia coli: pgaA (P69434), pgaB (P75906) [Itoh 2008]; gene pgaB [Chibba 2012]
Natural substrates and products in Escherichia coli: deacetylase domain necessary but not suffficient for normal catalytic activity, requires also the enzymes C-terminus: DUF187 domain putatively binds unmodified poly-beta-1,6-N-acetyl-D-glucosamine and assists catalysis [Itoh 2008]; N-acetylated beta-(1->6)-N-acetylglucosamine polymer + H2O -> N-deacetylated beta-(1->6)-N-acetylglucosamine polymer + acetate (the enzyme produces partially de-N-acetylated beta-(1->6)-N-acetylglucosamine polymers) [Chibba 2012]
Substrates and products in Escherichia coli: involved in export of poly-beta-1,6-N-acetyl-D-glucosamine (beta-1,6-GlcNAc, PGA) from periplasma after its deacetylation [Itoh 2008]; poly-beta-1,6-N-acetyl-D-glucosamine-adhesin + H2O -> acetate + ? (beta-1,6-GlcNAc (PGA) also called polysaccharide intracellular adhesin (PIA)) [Itoh 2008]; development of a fluorogenic assay to monitor the enzyme activity in vitro, overview. Monosaccharides are not substrates of the enzyme [Chibba 2012]
Metals and ions in Escherichia coli: Co2+ (activates) [Chibba 2012]; Fe2+ (activates) [Chibba 2012]; the enzyme requires an active site metal ion for activity. The enzyme from Escherichia coli has unique metal dependence, showing optimal activity with Fe2+, Ni2+, and Co2+ in contrast to the Zn2+ dependency observed for other N-deacetylases in the CE4 family [Chibba 2012]; Ni2+ (activates) [Chibba 2012]
Inhibitors (-) in Escherichia coli: methyl 2-(acetylamino)-2-deoxy-beta-D-glucopyranosyl-(1->6)-2-(acetylamino)-2-deoxy-beta-D-glucopyranosyl-(1->6)-2-deoxy-2-[[(octanoylsulfanyl)acetyl]amino]-beta-D-lucopyranosyl-(1->6)-2-(acetylamino)-2-deoxy-beta-D-glucopyranosyl-(1->6)-2-(acetylamino)-2-deoxy-beta-D-glucopyranoside [Chibba 2012]; methyl 2-deoxy-2-(sulfamoylamino)-beta-D-glucopyranoside (9% inhibition at 1 mM) [Chibba 2012]; methyl 2-deoxy-2-[(hydroxyacetyl)(methyl)amino]-beta-D-glucopyranoside (84% inhibition at 1 mM) [Chibba 2012]; methyl 2-deoxy-2-[(hydroxyacetyl)amino]-beta-D-glucopyranoside (8% inhibition at 1 mM) [Chibba 2012]; methyl 2-deoxy-2-[(methylsulfonyl)amino]-beta-D-glucopyranoside (7% inhibition at 1 mM) [Chibba 2012]; methyl 2-deoxy-2-[(sulfanylacetyl)amino]-beta-D-glucopyranoside [Chibba 2012]; methyl 2-deoxy-2-[methyl(methylsulfonyl)amino]-beta-D-glucopyranoside (18% inhibition at 1 mM) [Chibba 2012]; methyl 2-deoxy-2-[methyl(sulfamoyl)amino]-beta-D-glucopyranoside (67% inhibition at 1 mM) [Chibba 2012]; methyl 2-deoxy-2-[methyl(sulfanylacetyl)amino]-beta-D-glucopyranoside (48% inhibition at 1 mM) [Chibba 2012]; synthesis and evaluation of a series of enzyme inhibitors, consisting of a metal chelating functional group on a glucosamine scaffold to target the active site metal ion of the enzyme, overview. No or poor inhibitory effect by methyl 2-deoxy-2-(glycylamino)-beta-D-glucopyranoside, methyl 2-deoxy-2-[(hydroxycarbamoyl)amino]-beta-D-glucopyranoside, methyl 2-deoxy-2-[glycyl(methyl)amino]-beta-D-glucopyranoside, and methyl 2-deoxy-2-[(hydroxycarbamoyl)(methyl)amino]-beta-D-glucopyranoside [Chibba 2012]
Ki in Escherichia coli: 0.28 mM for methyl 2-(acetylamino)-2-deoxy-beta-D-glucopyranosyl-(1->6)-2-(acetylamino)-2-deoxy-beta-D-glucopyranosyl-(1->6)-2-deoxy-2-[[(octanoylsulfanyl)acetyl]amino]-beta-D-lucopyranosyl-(1->6)-2-(acetylamino)-2-deoxy-beta-D-glucopyranosyl-(1->6)-2-(acetylamino)-2-deoxy-beta-D-glucopyranoside (pH and temperature not specified in the publication) [Chibba 2012]; 0.32 mM for methyl 2-deoxy-2-[(hydroxyacetyl)(methyl)amino]-beta-D-glucopyranoside (pH and temperature not specified in the publication) [Chibba 2012]; 0.48 mM for methyl 2-deoxy-2-[(sulfanylacetyl)amino]-beta-D-glucopyranoside (pH and temperature not specified in the publication) [Chibba 2012]; 0.68 mM for methyl 2-deoxy-2-[methyl(sulfamoyl)amino]-beta-D-glucopyranoside (pH and temperature not specified in the publication) [Chibba 2012]; 0.92 mM for methyl 2-deoxy-2-[methyl(sulfanylacetyl)amino]-beta-D-glucopyranoside (pH and temperature not specified in the publication) [Chibba 2012]; 5.8 mM for methyl 2-deoxy-2-[methyl(methylsulfonyl)amino]-beta-D-glucopyranoside (pH and temperature not specified in the publication) [Chibba 2012]
Function in Escherichia coli: evolution (the enzyme belongs to the the carbohydrate esterase family 4, CE4) [Chibba 2012]; the enzyme has a His-His-Asp metal coordinating triad as well as conserved catalytic residues [Chibba 2012]; physiological function (many medically important biofilm forming bacteria produce similar polysaccharide intercellular adhesins consisting of partially de-N-acetylated beta-(1->6)-N-acetylglucosamine polymers, in Escherichia coli, de-N-acetylation of the beta-(1->6)-N-acetylglucosamine polymer is catalysed by deacetylase PgaB. N-Deacetylation of the polymers is essential for productive partially de-N-acetylated beta-(1->6)-N-acetylglucosamine polymer-dependent biofilm formation) [Chibba 2012]
Localisation in Escherichia coli: outer membrane (predicted beta-barrel porin of PgaA that forms outer membrane secretin for poly-beta-1,6-N-acetyl-D-glucosamine (PGA) and promotes its export from periplasm in response to N-deacetylation by PgaB, defective PGA secretion in PgaA-deficient mutant strain) [Itoh 2008]; outer membrane (predicted, N-deacetylation of poly-beta-1,6-N-acetyl-D-glucosamine (PGA) by PgaB promotes its export from periplasma by PgaA, defective PGA secretion in PgaB-deficient mutant strain) [Itoh 2008]
Variants in Escherichia coli: D115A (decreased catalytic activity, 6.4% of wild-type activity on N-deacetylation of poly-beta-1,6-N-acetyl-D-glucosamine-adhesin) [Itoh 2008]; H184A (mutant, deficient in biofilm formation) [Itoh 2008]; PgaB271 (DUF187 domain truncation mutant, amino acids 1-271, deficient in biofilm formation and poly-beta-1,6-N-acetyl-D-glucosamine secretion, 4.1% of wild-type activity on N-deacetylation of poly-beta-1,6-N-acetyl-D-glucosamine-adhesin) [Itoh 2008]; PgaB410 (DUF187 domain truncation mutant, amino acids 1-410, proteolytic cleavage during overexpression) [Itoh 2008]; PgaB516 (DUF187 domain truncation mutant, amino acids 1-516, deficient in biofilm formation and poly-beta-1,6-N-acetyl-D-glucosamine secretion, 5% of wild-type activity on N-deacetylation of poly-beta-1,6-N-acetyl-D-glucosamine-adhesin, proteolytic cleavage during overexpression) [Itoh 2008]
Thermal stability in Escherichia coli: 37 °C (increased temperature might improve poly-beta-1,6-N-acetyl-D-glucosamine export in absence of deacetylation by PgaB) [Itoh 2008]
Stability in Escherichia coli: proteolytic cleavage of DUF187 domain truncation mutants PgaB516 and PgaB410 during overexpression in Escherichia coli [Itoh 2008]
Crystal structure in Escherichia coli: alignment with PDB database: hits to tetratricopeptide repeat domains of human nucleoporin O-linked N-acetylglucosamine transferase, yeast mitochondrial outer membrane translocon protein Tom70p, and human peroxisomal targeting signal-1 receptor PEX5, putative domains: porin domain for export of poly-beta-1,6-N-acetyl-D-glucosamine, and periplasmic domain for protein-protein interactions [Itoh 2008]
Cloning in Escherichia coli: from chromosomal DNA in pUC19 and subsequently in pCR2.1-TOPO for site directed mutagenesis and complementation experiments [Itoh 2008]
Application in Escherichia coli: drug development (the enzyme is a good target for therapeutic intervention in biofilm related infections) [Chibba 2012]
Names used in Escherichia coli: PgaA (encoded within pgaABCD operon, BLAST analyses: not related to a protein of known function) [Itoh 2008]; PgaB (encoded within pgaABCD operon, BLAST analyses: contains polysaccharide N-deacetylase domain of carbohydrate esterase 4 (CE4) family) [Itoh 2008]; PgaB [Chibba 2012]; polysaccharide de-N-acetylase [Chibba 2012]

Protein in Staphylococcus epidermidis: gene icaB [Pokrovskaya 2013]
Natural substrates and products in Staphylococcus epidermidis: beta-1,6-linked N-acetylglucosamine oligomers + H2O -> partially de-N-acetylated beta-1,6-linked N-acetylglucosamine oligomer + acetate (specific for the substrate) [Pokrovskaya 2013]
Substrates and products in Staphylococcus epidermidis: 3-carboxyumbelliferyl acetate + H2O -> 3-carboxyumbelliferol + acetate [Pokrovskaya 2013]; beta-1,6-linked N-acetylglucosamine hexamer + H2O -> partially de-N-acetylated beta-1,6-linked N-acetylglucosamine hexamer + acetate [Pokrovskaya 2013]; beta-1,6-linked N-acetylglucosamine oligomer + H2O -> partially de-N-acetylated beta-1,6-linked N-acetylglucosamine oligomer + acetate (the enzyme preferentially de-N-acetylates the second residue from the reducing terminus in the pentasaccharide and second and third residues from the reducing terminus in the hexasaccharide) [Pokrovskaya 2013]; beta-1,6-linked N-acetylglucosamine pentamer + H2O -> partially de-N-acetylated beta-1,6-linked N-acetylglucosamine pentamer + acetate [Pokrovskaya 2013]; beta-1,6-linked N-acetylglucosamine trimer + H2O -> partially de-N-acetylated beta-1,6-linked N-acetylglucosamine trimer + acetate [Pokrovskaya 2013]; the enzyme shows metal-dependent N-deacetylase activity on beta-1,6-linked N-acetylglucosamine oligomers with low catalytic efficiency toward the oligomeric substrates. While the enzyme displays similar rates of N-deacetylation with trisaccharide through hexasaccharide beta-1,6-linked N-acetylglucosamine oligomers, position specific de-N-acetylation is only observed with penta- and hexasaccharides [Pokrovskaya 2013]
Metals and ions in Staphylococcus epidermidis: Ca2+ (slightly activating) [Pokrovskaya 2013]; Co2+ (activating) [Pokrovskaya 2013]; Mg2+ (slightly activating) [Pokrovskaya 2013]; Mn2+ (slightly activating) [Pokrovskaya 2013]; Ni2+ (slightly activating) [Pokrovskaya 2013]; Zn2+ (required, best divalent metal ion) [Pokrovskaya 2013]
Inhibitors (-) in Staphylococcus epidermidis: dipicolinic acid (a metal chelator, complete inhibition) [Pokrovskaya 2013]; EDTA (a metal chelator, complete inhibition) [Pokrovskaya 2013]; metal chelation to the His-tag of the recombinant enzyme effects N-deacetylation activity [Pokrovskaya 2013]
KM in Staphylococcus epidermidis: steady-state kinetics, overview [Pokrovskaya 2013]; 0.5 mM for 3-carboxyumbelliferyl acetate (recombinant enzyme, pH 7.5, 37°C) [Pokrovskaya 2013]; 20 mM for beta-1,6-linked N-acetylglucosamine pentamer (recombinant enzyme, pH 7.5, 37°C) [Pokrovskaya 2013]; 30 mM for beta-1,6-linked N-acetylglucosamine trimer (recombinant enzyme, pH 7.5, 37°C) [Pokrovskaya 2013]
kcat in Staphylococcus epidermidis: 0.0007 s-1 for beta-1,6-linked N-acetylglucosamine trimer (recombinant enzyme, pH 7.5, 37°C) [Pokrovskaya 2013]; 0.0007 s-1 for beta-1,6-linked N-acetylglucosamine pentamer (recombinant enzyme, pH 7.5, 37°C) [Pokrovskaya 2013]; 0.0013 s-1 for 3-carboxyumbelliferyl acetate (recombinant enzyme, pH 7.5, 37°C) [Pokrovskaya 2013]
kcat/KM in Staphylococcus epidermidis: 0.000003 mM-1 s-1 for partially de-N-acetylated beta-1,6-linked N-acetylglucosamine pentamer (recombinant enzyme, pH 7.5, 37°C) [Pokrovskaya 2013]; 0.00002 mM-1 s-1 for partially de-N-acetylated beta-1,6-linked N-acetylglucosamine trimer (recombinant enzyme, pH 7.5, 37°C) [Pokrovskaya 2013]; 0.0025 mM-1 s-1 for 3-carboxyumbelliferyl acetate (recombinant enzyme, pH 7.5, 37°C) [Pokrovskaya 2013]
Function in Staphylococcus epidermidis: evolution (the enzyme belongs to the family 4 carbohydrate esterases, CE4) [Pokrovskaya 2013]; malfunction (enzyme deletion causes dramatically reduced biofilm formation in vitro as well as reduced pathogenicity in animal models of biofilm infections) [Pokrovskaya 2013]; the metal-dependent enzyme has a conserved His-His-Asp catalytic triad [Pokrovskaya 2013]
Localisation in Staphylococcus epidermidis: extracellular [Pokrovskaya 2013]
Variants in Staphylococcus epidermidis: enzyme deletion by transposon mutagenesis of gene icaB [Pokrovskaya 2013]
Subunits in Staphylococcus epidermidis: monomer (1 * 33113, recombinant His10-tagged enzyme, sequence calculation) [Pokrovskaya 2013]
Molecular weight in Staphylococcus epidermidis: 33000 Da (recombinant enzyme, gel filtration) [Pokrovskaya 2013]; 33113 Da (1 * 33113, recombinant His10-tagged enzyme, sequence calculation) [Pokrovskaya 2013]
pH optimum in Staphylococcus epidermidis: 7.5 (assay at) [Pokrovskaya 2013]
Temperature optimum in Staphylococcus epidermidis: 37 °C (assay at) [Pokrovskaya 2013]
Storage in Staphylococcus epidermidis: 4°C, purified recombinant detagged enzyme at about 5 mg/ml, in purification buffer containing 5% v/v glycerol, 10 days with no significant loss of activity [Pokrovskaya 2013]
Cloning in Staphylococcus epidermidis: gene icaB, recombinant overexpression of N-terminally His10-tagged enzyme lacking the native N-terminal signal peptide in Escherichia coli strain BL21(DE3) [Pokrovskaya 2013]
Purification in Staphylococcus epidermidis: recombinant N-terminally His10-tagged enzyme from Escherichia coli strain BL21(DE3) by nickel affinity chromatography, tag cleavage through Factor Xa protease, and ulrafiltration/dialysis [Pokrovskaya 2013]
Application in Staphylococcus epidermidis: medicine (the enzyme is a potential therapeutic target for antibiofilm therapies) [Pokrovskaya 2013]
Names used in Staphylococcus epidermidis: beta-1,6-linked N-acetylglucosamine de-N-acetylase [Pokrovskaya 2013]; de-N-acetylase [Pokrovskaya 2013]; IcaB [Pokrovskaya 2013]; PNAG de-N-acetylase [Pokrovskaya 2013]

Protein in Aspergillus parasiticus: AHU 7165 [Araki 1979]
Natural substrates and products in Aspergillus parasiticus: N-acetylgalactosaminoglycan + H2O -> galactosaminoglycan + acetate (occurrence of this enzyme may account for the formation of the polygalactosamine with amino groups) [Araki 1979]
Substrates and products in Aspergillus parasiticus: no substrates: bacterial cell wall peptidoglycan, N-acetylated heparin, partially O-hydroxyethylated chitin or monomeric N-acetylgalactosamine derivatives [Araki 1979]; N-acetylated oligogalactosamine + H2O -> ? (rate of deacetylation increases with the number of monosaccharide units in the oligosaccharides: with 14 or more N-acetylgalactosamine units: at a rate similar to that of deacetylation of the polymer, trimer to hexamer: slowly, inactive towards disaccharide) [Araki 1979]; N-acetylated polygalactosamine + H2O -> polygalactosamine + acetate [Araki 1979]; N-acetylgalactosaminoglycan + H2O -> galactosaminoglycan + acetate [Araki 1979]
Metals and ions in Aspergillus parasiticus: Ca2+ (stimulates, optimal concentration: 80 mM, pH 9.3: inhibition) [Araki 1979]; Co2+ (pH 5.3: stimulates, optimal concentration: 80 mM, pH 9.3: inhibition) [Araki 1979]; Mg2+ (pH 5.3: stimulates, optimal concentration: 80 mM, pH 9.3: inhibition) [Araki 1979]; Mn2+ (pH 5.3: stimulates, optimal concentration: 80 mM, pH 9.3: inhibition) [Araki 1979]; molybdate (ammonium molybdate, pH 5.3: maximal stimulation at 2.5 mM, pH 9.3: slight stimulation) [Araki 1979]
Inhibitors (-) in Aspergillus parasiticus: Ca2+ (stimulates, optimal concentration: 80 mM, pH 9.3: inhibition) [Araki 1979]; Co2+ (pH 5.3: stimulates, optimal concentration: 80 mM, pH 9.3: inhibition) [Araki 1979]; Mg2+ (pH 5.3: stimulates, optimal concentration: 80 mM, pH 9.3: inhibition) [Araki 1979]; Mn2+ (pH 5.3: stimulates, optimal concentration: 80 mM, pH 9.3: inhibition) [Araki 1979]
KM in Aspergillus parasiticus: 0.54 mM for N-acetylated polygalactosamine (30°C, pH 5.3 and pH 9.3) [Araki 1979]
Specific activity in Aspergillus parasiticus: 0.529 µmol/min/mg [Araki 1979]
Localisation in Aspergillus parasiticus: soluble [Araki 1979]
pH optimum in Aspergillus parasiticus: 5.3 (and pH 9.3, 2 optima) [Araki 1979]; 9.3 (and pH 5.3, 2 optima) [Araki 1979]
Storage in Aspergillus parasiticus: -18°C, stable for several months [Araki 1979]
Purification in Aspergillus parasiticus: 140fold, AHU 7165 [Araki 1979]

Protein in Neurospora crassa: studied in [Jorge 1982, Jorge 1999]
Natural substrates and products in Neurospora crassa: N-acetylgalactosaminoglycan + H2O -> galactosaminoglycan + acetate (enzyme may be involved in determining the properties of the hyphal apex of the colonial form of Neurospora crassa, could play a role in morphogenetic regulation) [Jorge 1982]; N-acetylgalactosaminoglycan + H2O -> galactosaminoglycan + acetate [Jorge 1999]
Substrates and products in Neurospora crassa: N-acetylgalactosamine + H2O -> ? [Jorge 1982]; N-acetylgalactosaminoglycan + H2O -> galactosaminoglycan + acetate [Jorge 1982]
Metals and ions in Neurospora crassa: molybdate (sodium molybdate, 2 mM: stimulates activity 4fold at pH 5.0, no effect at pH 9.0) [Jorge 1982]
Inhibitors (-) in Neurospora crassa: Cu2+ (85% inhibition at 1 mM) [Jorge 1982]
KM in Neurospora crassa: 0.0159 mM for N-acetylgalactosamine (35°C, pH 5) [Jorge 1982]; 0.0161 mM for N-acetylgalactosamine (35°C, pH 9) [Jorge 1982]
Specific activity in Neurospora crassa: 0.0046 µmol/min/mg [Jorge 1982]
Localisation in Neurospora crassa: cell wall (most of the enzyme is loosely bound, only 14% are strongly bound) [Jorge 1999]; soluble [Jorge 1999]
Source tissue in Neurospora crassa: mycelium [Jorge 1982]
Molecular weight in Neurospora crassa: 76000 Da (SDS-PAGE) [Jorge 1982]
pH optimum in Neurospora crassa: 5 (and pH 9.0, 2 optima) [Jorge 1982]; 9 (and pH 5.0, 2 optima) [Jorge 1982]
Temperature optimum in Neurospora crassa: 35 °C (assay at) [Jorge 1982]
Storage in Neurospora crassa: -20°C, stable for several months [Jorge 1982]; 4°C, stable for one week [Jorge 1982]
Purification in Neurospora crassa: homogeneity [Jorge 1982]

Protein in Caulobacter vibrioides: gene hfsH [Wan 2013]
Metals and ions in Caulobacter vibrioides: Zn2+ (required) [Wan 2013]
Function in Caulobacter vibrioides: evolution (conservation of holdfast synthesis genes in the Caulobacterales clade of the Alphaproteobacteria, gene hfsH is broadly conserved in the hfs gene cluster across several bacterial species) [Wan 2013]; malfunction (disruption of the hfsH gene, which encodes a putative polysaccharide deacetylase, leads to accumulation of polar polysaccharide holdfast in the culture supernatant. The hfsH deletion mutant strain synthesizes holdfast, but the holdfasts are shed into the medium and have decreased adhesiveness and cohesiveness, phenotype, overview. Site-directed mutagenesis at the predicted catalytic site D48 phenocopied the DELTAhfsH mutant and abolishes the esterase activity of the enzyme) [Wan 2013]; the HfsH protein contains 4 conserved motifs, including the essential acetate binding residues and the zinc-binding triad, the enzyme has all the known essential components required to function as polysaccharide deacetylase [Wan 2013]; physiological function (in Caulobacter crescentus, surface attachment and subsequent biofilm growth depend on the ability to synthesize an adhesive polar polysaccharide known as the holdfast, involving the enzyme. The polysaccharide deacetylase activity of HfsH is required for the adhesive and cohesive properties of the holdfast, as well as for the anchoring of the holdfast to the cell envelope, the holdfast contains beta-1,4-N-acetylglucosamine polymers) [Wan 2013]
Localisation in Caulobacter vibrioides: membrane [Wan 2013]
Variants in Caulobacter vibrioides: D48A (site-directed mutagenesis of the catalytic residue abolishes the esterase activity of the enzyme, the mutant strain is deficient in holdfast anchoring to the cell body, and small holdfasts are shed into the medium. The mutant enzyme has a similar secondary structure compared to the wild-type enzyme based on circular dichroism measurement) [Wan 2013]; deletion of gene hfsH abolishing surface adhesion of the cell. The gene hfsH deletion mutant synthesizes defective holdfasts with low adhesiveness and cohesiveness that cannot be anchored to the cell body. In contrast, overexpression of HfsH increases cell adherence [Wan 2013]
Cloning in Caulobacter vibrioides: gene hfsH, sequence comparisons, recombinant expression of wild-type and mutant enzymes in Escherichia coli [Wan 2013]
Purification in Caulobacter vibrioides: recombinant expression of wild-type and mutant enzymes from Escherichia coli [Wan 2013]
Names used in Caulobacter vibrioides: HfsH [Wan 2013]; holdfast synthesis protein [Wan 2013]; polysaccharide deacetylase [Wan 2013]

Protein in Asticcacaulis biprosthecium: gene hfsH [Wan 2013]
Metals and ions in Asticcacaulis biprosthecium: Zn2+ (required) [Wan 2013]
Function in Asticcacaulis biprosthecium: evolution (conservation of holdfast synthesis genes in the Caulobacterales clade of the Alphaproteobacteria, gene hfsH is broadly conserved in the hfs gene cluster across several bacterial species) [Wan 2013]; malfunction (disruption of the hfsH gene, which encodes a putative polysaccharide deacetylase, leads to accumulation of polar polysaccharide holdfast in the culture supernatant. The hfsH deletion mutant strain synthesizes holdfast, but the holdfasts are shed into the medium and have decreased adhesiveness and cohesiveness, phenotype, overview. Site-directed mutagenesis at the predicted catalytic site phenocopied the DELTAhfsH mutant and abolishes the esterase activity of the enzyme) [Wan 2013]; the HfsH protein contains 4 conserved motifs, including the essential acetate binding residues and the zinc-binding triad, the enzyme has all the known essential components required to function as polysaccharide deacetylase [Wan 2013]; physiological function (in Asticcacaulis biprosthecum, surface attachment and subsequent biofilm growth depend on the ability to synthesize an adhesive polar polysaccharide known as the holdfast, involving the enzyme. The polysaccharide deacetylase activity of HfsH is required for the adhesive and cohesive properties of the holdfast, as well as for the anchoring of the holdfast to the cell envelope, the holdfast contains beta-1,4-N-acetylglucosamine polymers) [Wan 2013]
Localisation in Asticcacaulis biprosthecium: membrane [Wan 2013]
Variants in Asticcacaulis biprosthecium: deletion of gene hfsH abolishing surface adhesion of the cell. The gene hfsH deletion mutant synthesizes defective holdfasts with low adhesiveness and cohesiveness that cannot be anchored to the cell body. In contrast, overexpression of HfsH increases cell adherence. Phenotypes of Asticcacaulis biprosthecum transposon mutants with insertions in a number of hfs genes, overview [Wan 2013]
Cloning in Asticcacaulis biprosthecium: gene hfsH, sequence comparisons [Wan 2013]
Names used in Asticcacaulis biprosthecium: HfsH [Wan 2013]; holdfast synthesis protein [Wan 2013]; polysaccharide deacetylase [Wan 2013]

Protein in Bacillus subtilis: studied in [Fukushima 2002]; six polysaccharide deacetylase gene homologues [Fukushima 2004]
Natural substrates and products in Bacillus subtilis: N-acetylgalactosaminoglycan + H2O -> galactosaminoglycan + acetate (involved in production of muramic delta-lactam) [Fukushima 2002]; disruption of enzyme results in formation of spores of dark grey color (phase contrast microscopy) with almost completely lost viability [Fukushima 2004]
Source tissue in Bacillus subtilis: spore [Fukushima 2002]
Subunits in Bacillus subtilis: x * 28174, calculated from the deduced amino acid sequence [Fukushima 2004]
Molecular weight in Bacillus subtilis: 28174 Da (x * 28174, calculated from the deduced amino acid sequence) [Fukushima 2004]
Cloning in Bacillus subtilis: fusion protein with green fluorescent protein and beta-galactosidase [Fukushima 2002]; construction of enzyme deficiency mutant in host strain [Fukushima 2004]
Names used in Bacillus subtilis: pdaB [Fukushima 2004]; ybaN (old, renamed into pdaB) [Fukushima 2004]

Protein in Cryptococcus neoformans: Filobasidiella neoformans [Biondo 2003]; d25 (Q96TR5) (Filobasidiella neoformans, strain A9759, serotype A) [Biondo 2002]
Natural substrates and products in Cryptococcus neoformans: N-acetylgalactosaminoglycan + H2O -> galactosaminoglycan + acetate (25-kDa protein stimulates CD4+ T cells to develop a protective Th1 response associated with increased IFN-gamma and IL-2 production. The IFN-gamma response, but not the IL-2 response, is apparently required for the protective effects of d25 immunization) [Biondo 2003]; N-acetylgalactosaminoglycan + H2O -> galactosaminoglycan + acetate (induces protective immunity responses) [Biondo 2002]
Substrates and products in Cryptococcus neoformans: N-acetylgalactosaminoglycan + H2O -> galactosaminoglycan + acetate [Biondo 2003]
Molecular weight in Cryptococcus neoformans: 25000 Da [Biondo 2003, Biondo 2002]
Cloning in Cryptococcus neoformans: fusion protein with glutathione S-transferase [Biondo 2002]

Protein in Bacillus cereus: BC_0361 (Q81IM3) [Fadouloglou 2013]
Function in Bacillus cereus: structure determination and analysis using a molecular replacement procedure, method overview. Contruction of putative models of the C-terminal domain of the protein using a multitude of homology-modelling algorithms, and test for the presence of signal in molecular replacement calculations, slow-cooling torsion-angle simulated annealing [Fadouloglou 2013]
Crystal structure in Bacillus cereus: purified recombinant enzyme, hanging drop vapour diffusion, protein in 50 mM HEPES-NaOH, pH 6.8, 200 mM NaCl is mixed with 25-30% w/v PEG 3350, 100 mM Tris-HCl, pH 7.5-8.0, X-ray diffraction structure determination and analysis at 1.90 A resolution, molecular replacement procedure, method overview. Construction of putative models of the C-terminal domain of the protein using a multitude of homology modelling algorithms, and test for the presence of signal in molecular replacement calculations, slow-cooling torsion-angle simulated annealing [Fadouloglou 2013]
Cloning in Bacillus cereus: expression in Escherichia coli strain DE3 pLysS [Fadouloglou 2013]
Purification in Bacillus cereus: recombinant enzyme from Escherichia coli strain DE3 pLysS by cation exchange chromatography and gel filtration [Fadouloglou 2013]
Names used in Bacillus cereus: BC0361 [Fadouloglou 2013]; polysaccharide deacetylase [Fadouloglou 2013]

Protein in Bacillus anthracis: studied in [Strunk 2014]
Metals and ions in Bacillus anthracis: the enzyme lacks a catalytic metal ion and a distinctive metal-binding site [Strunk 2014]
Function in Bacillus anthracis: evolution (the enzyme belongs to the bacterial family 4 carbohydrate esterases (CE-4) found whose members contain a conserved (alpha/beta)8 fold) [Strunk 2014]
Subunits in Bacillus anthracis: the enzyme contains a conserved (alpha/beta)8 fold [Strunk 2014]
Crystal structure in Bacillus anthracis: purified enzyme, hanging drop vapor diffusion method, mixing of 0.002 ml of 24-28 mg/ml protein in 25 mM Tris base, pH 8.0, 300 mM NaCl, and 10% glycerol with 0.002 ml reservoir solution containing 0.1 M Tris base, pH 8.0, 0.2 M NaCl, 30-34% PEG 3350, and equilibration against a 0.5 ml reservoir solution, 1-2 days, X-ray diffraction structure determination and analysis at 2.20 A resolution, energy-dispersive X-ray spectroscopy [Strunk 2014]
Names used in Bacillus anthracis: BA0150 [Strunk 2014]; polysaccharide deacetylase [Strunk 2014]

Protein in Aspergillus parasiticus AHU 7165: AHU 7165 [Araki 1979]
Natural substrates and products in Aspergillus parasiticus AHU 7165: N-acetylgalactosaminoglycan + H2O -> galactosaminoglycan + acetate (occurrence of this enzyme may account for the formation of the polygalactosamine with amino groups) [Araki 1979]
Substrates and products in Aspergillus parasiticus AHU 7165: no substrates: bacterial cell wall peptidoglycan, N-acetylated heparin, partially O-hydroxyethylated chitin or monomeric N-acetylgalactosamine derivatives [Araki 1979]; N-acetylated oligogalactosamine + H2O -> ? (rate of deacetylation increases with the number of monosaccharide units in the oligosaccharides: with 14 or more N-acetylgalactosamine units: at a rate similar to that of deacetylation of the polymer, trimer to hexamer: slowly, inactive towards disaccharide) [Araki 1979]; N-acetylated polygalactosamine + H2O -> polygalactosamine + acetate [Araki 1979]; N-acetylgalactosaminoglycan + H2O -> galactosaminoglycan + acetate [Araki 1979]

References:
[Jorge 1982] Jorge, J.A.; Kinney, S.G.; Reissig, J.L. Purification and characterization of Neurospora crassa N-acetyl galactosaminoglycan deacetylase (1982), Braz. J. Med. Biol. Res., 15, 29-34.
[Araki 1979] Araki, Y.; Takada, H.; Fujii, N.; Ito, E. A pathway of polygalactosamine formation in Aspergillus parasiticus: enzymatic deacetylation of N-acetylated polygalactosamine (1979), Eur. J. Biochem., 102, 35-42.
[Biondo 2003] Biondo, C.; Beninati, C.; Bombaci, M.; Messina, L.; Mancuso, G.; Midiri, A.; Galbo, R.; Teti, G. Induction of T helper type 1 responses by a polysaccharide deacetylase from Cryptococcus neoformans (2003), Infect. Immun., 71, 5412-5417.
[Biondo 2002] Biondo, C.; Beninati, C.; Delfino, D.; Oggioni, M.; Mancuso, G.; Midiri, A.; Bombaci, M.; Tomaselli, G.; Teti, G. Identification and cloning of a Cryptococcal deacetylase that produces protective immune responses (2002), Infect. Immun., 70, 2383-2391.
[Fukushima 2002] Fukushima, T.; Yamamoto, H.; Atrih, A.; Foster, S.J.; Sekiguchi, J. A polysaccharide deacetylase gene (pdaA) is required for germination and for production of muramic delta-lactam residues in the spore cortex of Bacillus subtilis (2002), J. Bacteriol., 184, 6007-6015.
[Jorge 1999] Jorge, J.A.; De Almeida, E.M.; De Lourdes Polizeli, M.; Terenzi, H.F. Changes in N-acetylgalactosaminoglycan deacetylase levels during growth of Neurospora crassa: effect of L-sorbose on enzyme production (1999), J. Basic Microbiol., 39, 337-344.
[Fukushima 2004] Fukushima, T.; Tanabe, T.; Yamamoto, H.; Hosoya, S.; Sato, T.; Yoshikawa, H.; Sekiguchi, J. Characterization of a polysaccharide deacetylase gene homologue (pdaB) on sporulation of Bacillus subtilis (2004), J. Biochem., 136, 283-291.
[Itoh 2008] Itoh, Y.; Rice, J.D.; Goller, C.; Pannuri, A.; Taylor, J.; Meisner, J.; Beveridge, T.J.; Preston, J.F.; Romeo, T. Roles of pgaABCD genes in synthesis, modification, and export of the Escherichia coli biofilm adhesin poly-beta-1,6-N-acetyl-D-glucosamine (2008), J. Bacteriol., 190, 3670-3680.
[Fadouloglou 2013] Fadouloglou, V.E.; Kapanidou, M.; Agiomirgianaki, A.; Arnaouteli, S.; Bouriotis, V.; Glykos, N.M.; Kokkinidis, M. Structure determination through homology modelling and torsion-angle simulated annealing: application to a polysaccharide deacetylase from Bacillus cereus (2013), Acta Crystallogr. Sect. D, 69, 276-283.
[Strunk 2014] Strunk, R.; Piemonte, K.; Petersen, N.; Koutsioulis, D.; Bouriotis, V.; Perry, K.; Cole, K. Structure determination of BA0150, a putative polysaccharide deacetylase from Bacillus anthracis (2014), Acta Crystallogr. Sect. F, 70, 156-159.
[Pokrovskaya 2013] Pokrovskaya, V.; Poloczek, J.; Little, D.; Griffiths, H.; Howell, P.; Nitz, M. Functional characterization of Staphylococcus epidermidis IcaB, a de-N-acetylase important for biofilm formation (2013), Biochemistry, 52, 5463-5471.
[Wan 2013] Wan, Z.; Brown, P.J.; Elliott, E.N.; Brun, Y.V. The adhesive and cohesive properties of a bacterial polysaccharide adhesin are modulated by a deacetylase (2013), Mol. Microbiol., 88, 486-500.
[Chibba 2012] Chibba, A.; Poloczek, J.; Little, D.J.; Howell, P.L.; Nitz, M. Synthesis and evaluation of inhibitors of E. coli PgaB, a polysaccharide de-N-acetylase involved in biofilm formation (2012), Org. Biomol. Chem., 10, 7103-7107.